CACNA2D2: pathway-derived functional interactions
Reactome functional interaction network. Organism: Homo sapiens.

CACNA2D2 is acted on by [activation] CABP1, CABP2.
CACNA2D2 is functionally linked, without direction, to [same complex] CACNA1A, CACNA1C, CACNA1D, CACNA1E, CACNB1, CACNB2, CACNG4, CACNG6, CACNG7, CACNG8.